Pathway figure: General synthesis of model benzophenone probes
Paper: PMC3678708
